A compound

## Properties
  Formula: C24H24ClN2O
  Exact mass: 391.1577
  Mol weight: 391.91

Name of this compound: Tetramethylrosamine
KEGG compound C11622

## Cross-references
  PubChem: 13787
  NIKKAJI: J2.078.662K
